Transcription factor: ftz-f1 (ftz transcription factor 1)
Species: Drosophila melanogaster
Database: DroID transcription factor to gene interactions

Targets from REDfly-18-JAN-11 (2):
en ftz

Targets from modENCODE-24-JAN-11 (8):
- CG31010 (uncharacterized protein)
- CG31013 (uncharacterized protein)
- CG7300 (uncharacterized protein)
- Jhedup (Juvenile hormone esterase duplication)
- mir-10 (mir-10 stem loop)
- mir-124 (mir-124 stem loop)
- mir-277 (mir-277 stem loop)
- mir-34 (mir-34 stem loop)
